# chanoclavine-I:NAD+ oxidoreductase
KEGG reaction R10128

[Equation]
Chanoclavine-I + NAD+ <=> Chanoclavine-I aldehyde + NADH + H+

[Compounds]
* NAD+ (C00003, C21H28N7O14P2)
* NADH (C00004, C21H29N7O14P2)
* H+ (C00080, H)
* Chanoclavine-I (C09131, C16H20N2O)
* Chanoclavine-I aldehyde (C20379, C16H18N2O)

[Substrate-product pairs]
* NAD+ / NADH (RC00001)
* Chanoclavine-I / Chanoclavine-I aldehyde (RC02561)

[Pathways]
* Indole alkaloid biosynthesis (map00901)
* Metabolic pathways (map01100)
* Biosynthesis of secondary metabolites (map01110)

[Modules]
* Chanoclavine aldehyde biosynthesis, tryptophan => chanoclavine-I aldehyde (M00963)

[Enzymes]
* chanoclavine-I dehydrogenase (EC 1.1.1.332)

[Orthologs]
* chanoclavine-I dehydrogenase (ChaDH, K17746)

[Cross-references]
* RHEA: 33894
